Organism: Saccharomyces cerevisiae S288C
Location: Vacuole membrane; Peripheral membrane protein
General function: Energy production and conversion
Specific function: Subunit of the peripheral V1 complex of vacuolar ATPase essential for assembly or catalytic function. V-ATPase is responsible for acidifying a variety of intracellular compartments in eukaryotic cells

Gene Ontology:
Component: macromolecular complex; protein complex; proton-transporting two-sector ATPase complex, catalytic domain
Function: transporter activity; transmembrane transporter activity; substrate-specific transmembrane transporter activity; ion transmembrane transporter activity; cation transmembrane transporter activity; proton-transporting ATPase activity, rotational mechanism; inorganic cation transmembrane transporter activity; monovalent inorganic cation transmembrane transporter activity; hydrogen ion transmembrane transporter activity
Process: nucleobase, nucleoside and nucleotide metabolic process; nucleoside phosphate metabolic process; nucleotide metabolic process; purine nucleotide metabolic process; metabolic process; purine nucleotide biosynthetic process; purine nucleoside triphosphate biosynthetic process; purine ribonucleoside triphosphate biosynthetic process; ATP biosynthetic process; ATP synthesis coupled proton transport; nitrogen compound metabolic process; cellular nitrogen compound metabolic process; nucleobase, nucleoside, nucleotide and nucleic acid metabolic process

References:
PMID 2145285, PMID 8896263, PMID 9169874, PMID 8416931, PMID 8626613, PMID 9660816, PMID 11283612, PMID 14562095, PMID 14562106, PMID 15751969, PMID 15718227, PMID 18407956

Protein: V-type proton ATPase subunit E (VMA4, YOR332W, UniProt P22203); also called V-ATPase subunit E, V-ATPase 27 kDa subunit, Vacuolar proton pump subunit E